# FOXH1 (forkhead box H1)

Organism: Homo sapiens
Source: CollecTRI
Content: signed transcription factor to target gene interactions collected from curated and text-mined resources

Activated targets (2):
- MEF2C (myocyte enhancer factor 2C): GOA; PMID 15363409
- MIXL1 (Mix paired-like homeobox): ExTRI, NTNU curated; PMID 15982639, 17568773, 18336814

Repressed targets (2):
- TGFBR1 (transforming growth factor beta receptor 1): GEREDB; PMID 11517165
- AR (androgen receptor): TRRUST; PMID 16120611

Targets with no sign in the literature, counted as activated by default (10):
- KDR (kinase insert domain receptor): ExTRI; PMID 17306248
- CXCR4 (C-X-C motif chemokine receptor 4): ExTRI, NTNU curated; PMID 20043076
- FOXA2 (forkhead box A2): GEREDB; PMID 11358869
- PRKACA (protein kinase cAMP-activated catalytic subunit alpha): ExTRI; PMID 19711044
- LEMD3 (LEM domain containing 3): ExTRI; PMID 23779087
- FOXH1 (forkhead box H1): ExTRI; PMID 17568773
- NODAL (nodal growth differentiation factor): ExTRI, GEREDB; PMID 12642485, 15459100, 17038485, 20227405, 21741376
- INHBA (inhibin subunit beta A): ExTRI; PMID 16120611
- CTCF (CCCTC-binding factor): TRRUST; PMID 19956589
- GSC (goosecoid homeobox): ExTRI; PMID 9702197
